EC 1.14.14.16, steroid 21-monooxygenase (SABIO-RK enzyme)
Class: Oxidoreductases > Acting on paired donors with incorporation of molecular oxygen > With reduced flavin or flavoprotein as one donor, and incorporation of one atom of oxygen

Reactions measured:
- H+ + NADPH + O2 + Progesterone <-> H2O + NADP+ + 11-Deoxycorticosterone
- H+ + NADPH + O2 + 17alpha-Hydroxyprogesterone <-> H2O + NADP+ + 11-Deoxycortisol
- Progesterone + CYP21A2 <-> Enzyme-ligand complex
- 17alpha-Hydroxyprogesterone + CYP21A2 <-> Enzyme-ligand complex
- 11-Deoxycorticosterone + CYP21A2 <-> Enzyme-ligand complex
- 11-Deoxycortisol + CYP21A2 <-> Enzyme-ligand complex